# Purine regulon

Organism: Lactobacillus acidophilus NCFM
Source: RegPrecise 3
Regulator type: RNA regulatory element
Size: 4 genes in 2 operons
Method: comparative genomics reconstruction; positions are relative to the first gene's start codon

Regulated operons:
- pbuO-pbuO. Element: TACTTAACAATCAAG... at -174 (score 57.8). Genes: pbuO (LBA1959): Xanthine/uracil/thiamine/ascorbate permease family protein; pbuO (LBA1960): Xanthine/uracil/thiamine/ascorbate permease family protein.
- xpt-pbuX. Element: AGATTAAGCCAATAC... at -174 (score 63.3). Genes: xpt (LBA0240): Xanthine phosphoribosyltransferase (EC 2.4.2.22); pbuX (LBA0239): Xanthine/uracil permease.

Biological process: Purine metabolism
Effector: Adenine; Guanine
Regulator family: RF00167
Regulog: Purine - Lactobacillaceae
